MNXR121907: RXN-7185.c

Reaction: 1D-myo-inositol 1,3,4,6-tetrakisphosphate + ATP = 1D-myo-inositol 1,2,3,4,6-pentakisphosphate + H(+) + ADP
Mass and charge balanced.
EC numbers: 2.7.1; 2.7.1.-

The same reaction in each source database:
- MetaCyc RXN-7185: D-myo-inositol (1,3,4,6)-tetrakisphosphate + ATP = H+ + 1D-myo-inositol (1,2,3,4,6)-pentakisphosphate + ADP
- ModelSEED rxn24254 (RXN-7185.c): ATP + Inositol 1,3,4,6-tetrakisphosphate = ADP + H+ + myo-Inositol 1,2,3,4,6-pentakisphosphate
